EC 2.2.1.1: transketolase (BRENDA) (part 9 of 11)
Reaction: sedoheptulose 7-phosphate + D-glyceraldehyde 3-phosphate = D-ribose 5-phosphate + D-xylulose 5-phosphate

pH optimum:
- pI: 4.8; Cyberlindnera jadinii [Klein 1977]
- pI: 6.5-8.5 (6-8 distinct isozymes, isoelectric focusing); Homo sapiens [Mocali 1989]
- pI: 7.6-7.8; Sus scrofa [Kochetov 1982b, Philippov 1980]
- pI: 8.5; Homo sapiens [Heinrich 1971]
- pI: 8.6; Homo sapiens [Takeuchi 1986]
- 6.2-7.8 (R359A, R528A); Saccharomyces cerevisiae [Nilsson 1997]
- 6.6-7.4 (H481Q); Saccharomyces cerevisiae [Wikner 1997]
- 6.6-7.8 (H469A); Saccharomyces cerevisiae [Nilsson 1997]
- 6.8-7.8 (D477A); Saccharomyces cerevisiae [Nilsson 1997]
- 6.8-8 (H30A); Saccharomyces cerevisiae [Wikner 1997]
- 7; Escherichia coli [Jahromi 2011]
- 7-7.5 (in phosphate buffer); Escherichia coli [Schenk 1998]
- 7-7.8 (H481A); Saccharomyces cerevisiae [Wikner 1997]
- 7-8; Geobacillus stearothermophilus [Abdoul-Zabar 2013]
- 7.2-7.4; Bacillus methanolicus [Markert 2014]
- 7.5; Saccharomyces cerevisiae [Demuynck 1990]
- 7.5-7.6; Saccharomyces pastorianus, Spinacia oleracea, Saccharomyces cerevisiae [Schenk 1998]
- 7.5-7.8 (H69A); Saccharomyces cerevisiae [Wikner 1997]
- 7.5-8.5; Triticum aestivum, Spinacia oleracea [Murphy 1982]
- 7.5-8.6; Homo sapiens [Heinrich 1971]
- 7.6; Saccharomyces cerevisiae, Rattus norvegicus, Sus scrofa [Racker 1961, Kochetov 1982b]
- 7.6 (mutant C160E); Cereibacter sphaeroides [Bobst 2004]
- 7.6 (sedoheptulose 7-phosphate formation); Saccharomyces cerevisiae [Racker 1961]
- 7.6-7.8; Homo sapiens [Warnock 1982]
- 7.6-8; Homo sapiens [Takeuchi 1986]
- 7.6-8 (H263A); Saccharomyces cerevisiae [Wikner 1997]
- 7.6-8.2 (wild-type); Saccharomyces cerevisiae [Nilsson 1997, Wikner 1997]
- 7.7; Cyberlindnera jadinii, Homo sapiens [Schenk 1998]
- 7.8; Cyberlindnera jadinii [Klein 1977]
- 7.8 (mutant C160A); Cereibacter sphaeroides [Bobst 2004]
- 7.8 (wild-type); Cereibacter sphaeroides [Bobst 2004]
- 7.8-8; Oryctolagus cuniculus [Masri 1988]
- 7.8-8.2; Sus scrofa [Kochetov 1982b, Philippov 1980]
- 7.9 (mutant C160S); Cereibacter sphaeroides [Bobst 2004]
- 8; Spinacia oleracea, Rattus norvegicus [Demuynck 1990, Paoletti 1986, Paoletti 1983]
- 8-8.5; Homo sapiens, Escherichia coli [Mocali 1989, Sprenger 1995, Schenk 1998]
- 8-8.5 (in glycylglycine buffer); Escherichia coli [Schenk 1998]
- 8.5 (mutant C160D); Cereibacter sphaeroides [Bobst 2004]
- 8.5-9; Triticum aestivum, Spinacia oleracea [Murphy 1982]

pH range:
- 4.5-11 (more than 50% of maximum activity); Escherichia coli [Jahromi 2011]
- 5.5-8.5 (more than 50% activity between pH 5.5 and 8.5); Geobacillus stearothermophilus [Abdoul-Zabar 2013]
- 5.8-9.5 (about half-maximal activity at pH 5.8 and 9.5); Cyberlindnera jadinii [Klein 1977]
- 6-8 (more than 80% of maximum activity); Escherichia coli [Jahromi 2011]
- 6.5-10.2 (about half-maximal activity at pH 6.5 and 10.2); Rattus norvegicus [Paoletti 1986]
- 6.5-10.5 (about half-maximal activity at pH 6.5 and about 60% of maximal activity at pH 10.5); Rattus norvegicus [Paoletti 1983]
- 6.8-9 (about half-maximal activity at pH 6.8 and 9.0); Homo sapiens [Takeuchi 1986]
- 7-9; synthetic construct [Chen 2007]
- 7.1-9.5 (about half-maximal activity at pH 7.1 and 9.5); Homo sapiens [Mocali 1989]
- 7.2-8.2; Saccharomyces cerevisiae [Charmantray 2008]

Temperature optimum:
- 20 °C (assay at); Sus scrofa [Philippov 1980]
- 25 °C; Saccharomyces cerevisiae [Kovina 2000]
- 25 °C (assay at); Saccharomyces cerevisiae, Rattus norvegicus, Spinacia oleracea [Egan 1981, Paoletti 1986, Paoletti 1983, Flechner 1996]
- 30 °C (assay at); Saccharomyces cerevisiae, Sus scrofa, Escherichia coli [De La Haba 1955, Philippov 1980, Sprenger 1995]
- 37 °C (assay at); Alcaligenes faecalis, Cyberlindnera jadinii, Homo sapiens [Domagk 1965, Klein 1977, Mocali 1989, Warnock 1982, Takeuchi 1986]
- 40 °C; Oryctolagus cuniculus [Masri 1988]
- 45 °C (assay at, low enzyme concentration); Rattus norvegicus [Paoletti 1986]
- 60-70 °C; Geobacillus stearothermophilus [Abdoul-Zabar 2013]
- 62 °C; Bacillus methanolicus [Markert 2014]
- 65 °C; Geobacillus stearothermophilus [Abdoul Zabar 2015]

Temperature range:
- 37-45 °C (the apoenzyme shows 50% activity at 37°C while this value is shifted to about 45°C for enzyme bound to thiamine diphosphate and Mg2+); Chlamydomonas reinhardtii [Pasquini 2017]
- 40-70 °C (more than 50% activity from 40 to 70°C with a sharp decrease thereafter leaving about 25% and 0% activity at 75°C and 85°C, respectively); Geobacillus stearothermophilus [Abdoul-Zabar 2013]

pI:
- 5.4 (isoelectric focusing); Arabidopsis thaliana [Zhao 2018]
- 5.9 (calculated from amino acid sequence); Arabidopsis thaliana [Zhao 2018]
- 6 (calculated from amino acid sequence); Cucumis sativus [Bi 2013]

pH stability:
- thiamine diphosphate enhances pH-stability; Cyberlindnera jadinii [Klein 1977]
- 3 (complete inactivation); Escherichia coli [Jahromi 2011]
- 5 (denaturation below); Cyberlindnera jadinii [Klein 1977]
- 5 (thiamine diphosphate dissociates from holoenzyme); Sus scrofa [Kochetov 1982b, Philippov 1980]
- 6-10 (stable in the presence of cofactors); Cyberlindnera jadinii [Klein 1977]
- 6.5 (below, unstable); Rattus norvegicus [Paoletti 1986]
- 6.5-8.7 (20°C, 20 min stable); Sus scrofa [Kochetov 1982b, Philippov 1980]
- 9 (high pH results in the formation of a native-like state that is only partially inactive. The apo-enzyme structure content also increases at pH 9 to converge on that of the holo-enzyme); Escherichia coli [Jahromi 2011]

Thermal stability:
- 10% non-cooperative loss of secondary structure as the temperature increases from 5°C to 50°C. This partial unfolding at moderately elevated temperatures may belinked to the enzyme activation observed at up to 55°C prior to the activity loss at higher temperatures. At 40-55°C the residual activity increases with incubation time and temperature when measured after re-cooling samples to 25°C, indicating that the protein undergoes an irreversible annealing, such that inactive forms of the enzyme are physically altered or activated by temperature; Escherichia coli [Jahromi 2011]
- albumin enhances thermal stability; Homo sapiens [Takeuchi 1986]
- the enzyme is more stable in presence of Ca2+ than Mg2+. Thiamine diphosphate increases the stability of the apoenzyme regardless of wether Mg2+ or Ca2+ is present in the medium; Saccharomyces cerevisiae [Esakova 2005b]
- thiamine diphosphate enhances thermal stability; Sus scrofa [Kochetov 1982b]
- 20 °C (at pH 6.5-8.7, 20 min stable); Sus scrofa [Kochetov 1982b, Philippov 1980]
- 40 °C (pH 8.0, activity hardly changes for 60 min); Sus scrofa [Kochetov 1982b, Philippov 1980]
- 50 °C (1 h stable in the presence of 4 mM thiamine diphosphate); Sus scrofa [Philippov 1980]
- 50 °C (t1/2: 10 min); Sus scrofa [Kochetov 1982b, Philippov 1980]
- 50 °C (the enzyme isoforms TKTc and TKTp remain stable up to 50°C for at least 2 h. Upon pre-incubation at 60°C the catalytic activity is reduced for both enzymes to approximately 60% within 10 min and then remains stable at this level. Incubation at 70°C leads to a complete loss of activity for TKTc after 4 min, for TKTp after 30 min of incubation); Bacillus methanolicus [Markert 2014]
- 50-85 °C (the enzyme shows a half-life of 35 min at 50°C, 15 min at 75°C, and is immediately inactivated at 85°C); Geobacillus stearothermophilus [Abdoul-Zabar 2013]
- 55 °C; Homo sapiens [Takeuchi 1986]
- 58.3 °C (sharp transition in circular dichroism spectra, with appearance of aggregates); Escherichia coli [Jahromi 2011]
- 60 °C (initial inactivation is slow with a first order rate constant of 0.007 per min, but after a lag phase a more rapid inactivation begins with a first order rate constant of 0.023 per min); Escherichia coli [Jahromi 2011]
- 65 °C (inactivation follows single-exponential first-order kinetics with a rate constant of 0.181 per min); Escherichia coli [Jahromi 2011]
- 71 °C (melting temperature); Geobacillus stearothermophilus [Yi 2015]

Stability:
- 1-butyl-3-methylimidazolium chloride in the range 30-50% (w/v) in water maintains the total activity of the enzyme; Geobacillus stearothermophilus [Ali 2015]
- dilution, stable to; Homo sapiens [Mocali 1989]
- freezing and thawing causes loss of activity; Homo sapiens [Schenk 1998]
- freezing and thawing, stable to; Homo sapiens [Takeuchi 1986]
- glycerol, 10% v/v, stabilizes; Rattus norvegicus [Paoletti 1986]
- holoenzyme reconstituted in the presence of Ca2+ is more stable than its Mg2+ counterpart; Saccharomyces cerevisiae [Esakova 2005b]
- Mg2+ or thiamine diphosphate stabilizes; Cyberlindnera jadinii [Klein 1977]
- purification and storage lead to modification; Homo sapiens [Takeuchi 1986]

Storage:
- -16°C, several months in the presence of cofactors; Rattus norvegicus, Spinacia oleracea [Horecker 1956]
- -18°C, 50 mM glycylglycine buffer, pH 7.6, no activity loss throughout several months; Homo sapiens [Meshalkina 2010]
- -20°C, 2 months; Homo sapiens [Mocali 1989]
- -20°C, more than a week; Rattus norvegicus [Paoletti 1986]
- -20°C, several days; Sus scrofa [Kochetov 1982b, Philippov 1980]
- -20°C, stable; Homo sapiens [Schellenberg 1982]
- -20°C, up to 2 months with 10% v/v glycerol; Rattus norvegicus [Paoletti 1986]
- -80°C, without glycerol, stable; Leishmania mexicana [Veitch 2004]
- -90°C, several weeks; Homo sapiens [Takeuchi 1986]
- 0-4°C, partially purified, several months as precipitate in 80% ammonium sulfate; Rattus norvegicus [Paoletti 1983]
- 0-4°C, purified, several weeks as precipitate in 80% ammonium sulfate; Rattus norvegicus [Paoletti 1983]
- 0-4°C, several h; Rattus norvegicus [Paoletti 1986]
- 0°C, crystalline, several weeks in 0.008 M glycylglycine buffer, pH 7.6; Saccharomyces cerevisiae [De La Haba 1955]
- 2°C, crystalline, several months, after 10 months and longer the enzyme loses its solubility without losing activity; Saccharomyces pastorianus, Cyberlindnera jadinii, Saccharomyces cerevisiae, Oryctolagus cuniculus, Spinacia oleracea, Lactiplantibacillus pentosus [Racker 1961]
- 4°C, 250 mM Tris-HCl buffer, pH 7.5, 2 weeks; Escherichia coli [Aucamp 2008, Martinez-Torres 2007]
- 4°C, 50 mM glycylglycine buffer, pH 7.6, stable for several days; Homo sapiens [Meshalkina 2010]
- 4°C, 50% saturated solution of ammonium sulfate, pH 7.6; Saccharomyces cerevisiae [Yurshev 2007, Sevostyanova 2008]
- 4°C, at least 16 days; Homo sapiens [Warnock 1982]
- 4°C, several weeks; Homo sapiens [Mocali 1989]
- 4°C, several weeks in 8 M glycylglycine buffer, pH 7.4; Saccharomyces cerevisiae [Kochetov 1982b]
- 50°C, 7 days, no loss of activity; Geobacillus stearothermophilus [Abdoul-Zabar 2013]
- 50°C, 7 days, retains 100% activity; Geobacillus stearothermophilus [Abdoul Zabar 2015]
- 65°C, 3 days, no loss of activity; Geobacillus stearothermophilus [Abdoul-Zabar 2013]
- 65°C, 3 days, retains 100% activity; Geobacillus stearothermophilus [Abdoul Zabar 2015]
- frozen, at least a week; Rattus norvegicus [Kochetov 1982b]
- frozen, several months; Alcaligenes faecalis [Domagk 1965]
- prolonged storage of 10 months and longer leads to loss of solubility without loss of activity; Saccharomyces cerevisiae [Racker 1961]
- room temperature, after 13 days at 4°C, at least 4 h stable; Homo sapiens [Warnock 1982]
- room temperature, crystalline, in alkaline ammonium sulfate suspension; Saccharomyces cerevisiae [De La Haba 1955]

Oxidation stability:
- inactivation in presence of oxygen; Cereibacter sphaeroides [Bobst 2004]

Crystal structure:
- apoenzyme and enzyme in complex with thiamine diphosphate and Mg2+, hanging drop vapor diffusion method, using 10% (w/v) PEG 6K, 5 % (v/v) 2-m,ethyl-2,4-pentanediol and 0.1 M MES pH 6.5-7.0 or 0.1 M HEPES pH 7.0-8.0; Chlamydomonas reinhardtii [Pasquini 2017]
- cocrystallization of apotransketolase with 5 mM thiamine diphosphate, 5 mM CaCl2, 50 mM fructose-6-phosphate, 13-16% (w/W) polyethylenglycol 6000 in 50 mM glycyl-glycine buffer, pH 7.6, 0.0075 ml of a 20 mg/ml solution mixed with the same amount of mother liquid, space group: P212121; Saccharomyces cerevisiae [Nilsson 1997]
- hanging drop vapor diffusion method, transketolase in a covalent complex with donor ketoses D-xylulose 5-phosphate and D-fructose 6-phosphate at 1.47 A and 1.65 A resolution, reveal significant strain in the tetrahedral cofactor-sugar adducts with a 25-30° out-of-plane distortion of the C2-Calpha bond connecting the carbonyl of the substrates with the C2 of the cofactors thiazolium part. The noncovalent complex with acceptor aldose ribose 5-phosphate reveals that the sugar is present in multiple forms, in a strained ring-closed beta-D-furanose form in C2-exo conformation as well as in an extended acyclic aldehyde form, with the reactive C1 aldo function held close to Calpha of the presumably planar carbanion/enamine intermediate; Escherichia coli [Asztalos 2007]
- homology modeling of human transketolase using the crystal structure of yeast as a template, refinement of the model through molecular dynamics simulations. Five critical sites containing arginines R101, R318, R395, R401 and R474 contribute to dimer stability or catalytic activity. R101 and R401 maintain hydrogen bonds within the dimer, the most important being with D424 and E432, respectively. Both bonds are formed by charged residues. Non-conserved R395 also forms stable intermolecular hydrogen bonds. There is a substrate channel similar to the yeast enzyme; Homo sapiens [Obiol-Pardo 2009]
- in complex with thiamine diphosphate, hanging drop vapor diffusion method, enzyme in complex with thiamine diphosphate using 15% (w/v) PEG 3350, 0.1 M sodium acetate, 0.1 M bis-Tris propane pH 7.5, apoprotein using 20% (w/v) PEG 3350, 0.2 M NaCl; Ligilactobacillus salivarius [Lukacik 2015]
- modeling of inhibitors 1-(3-chloro-2-methylphenyl)-3-(2-hydroxy-5-nitrophenyl)urea, 1-(5-hydroxynaphthalen-1-yl)-3-(2-methyl-5-nitrophenyl)urea, 1-(5-chloro-2-hydroxy-4-nitrophenyl)-3-phenylurea into enzyme structure model. the binding mode of the compounds involves interactions with the alpha helix sequence D200-G210 interfering likely with the enzyme dimerization; Homo sapiens [Obiol-Pardo 2012]
- mutant S385Y/D469T/R520Q, hanging drop vapor diffusion method, using 17-22% (w/v) PEG 6000, 2% (v/v) glycerol, 50 mM glycyl-glycine buffer, pH 7.9; Escherichia coli [Affaticati 2016]
- to 1.75 A resolution, space group C2 with one monomer in the asymmetric unit. Two monomers form the homodimeric biological assembly with two identical active sites at the dimer interface. The protomer exhibits the typical three alpha/beta-domain structure and topology reported for transketolases from other species, with structural differences for several loop regions and the linker that connects the diphosphate and pyridine domain. Two lysines and a serine interact with the beta-phosphate of thiamine diphosphate. Residue Gln189 spans over the thiazolium moiety of thiamine diphosphate and replaces an isoleucine found in most non-mammalian transketolases. The side chain of Gln428 forms a hydrogen bond with the 4-amino group of thiamine diphosphate and replaces a histidine that is invariant in all nonmammalian transketolases. All other amino acids involved in substrate binding and catalysis are strictly conserved. Formation of the central 1,2-dihydroxyethyl-thiamine diphosphate carbanion-enamine intermediate is thermodynamically favored with increasing carbon chain length of the donor ketose substrate; Homo sapiens [Mitschke 2010]
- to 2.3 A resolution. Crystals belong to trigonal space group P3221with unit-cell parameters a = b = 75.43, c = 184.11 A; Ligilactobacillus salivarius [Horsham 2010]
- to 2.5 A resolution. Final model includes 410 water molecules, four thiamine diphosphate molecules, 4 Mg2+ ions and eight glycerol molecules. The enzyme forms a homodimer, where the two monomeric units are related by a non-crystallographic twofold axis. There are two dimers per asymmetric unit that are related to each other by a twofold axis to create a noncrystallographic screw axis parallel to the crystallographic Z-axis; Mycobacterium tuberculosis [Fullam 2012]
- wild type and mutants H261F, H66C/261C, R356L and R525L enzymes in complex with various physiological ligands, hanging drop vapor diffusion method, using 0.1 M MES at pH 6.5, 0.1M NaCl, 30% (w/V) PEG 400; Scheffersomyces stipitis [Hsu 2016]
- wild-type and mutant E418A in complex with N1-methyl-thiamine diphosphate and wild-type in complex with 4-methylamino-thiamine diphosphate, topology of active sites remains unchanged by cofactor analogues; Saccharomyces cerevisiae [Golbik 2005]

Cloning:
- construction of plasmid pHR30 using pQE80L vector for IPTG inducible TktB expression; Escherichia coli [Harinarayanan 2008]
- expressed from the self-promoting tktA gene in the plasmid pQR711 in Escherichia coli TOP10 or XL10 cells. Both wild-type and mutant D469T overexpressed from pQR412; Escherichia coli [Hibbert 2008]
- expressed in Chlamydomonas reinhardtii; Neoporphyra haitanensis [Shi 2019]
- expressed in Escherichia coli BL21 cells; Chlamydomonas reinhardtii [Pasquini 2017]
- expressed in Escherichia coli BL21(DE3) cells; Geobacillus stearothermophilus, Bacillus methanolicus, Escherichia coli, Craterostigma plantagineum, Scheffersomyces stipitis [Abdoul-Zabar 2013, Markert 2014, Baierl 2018, Zhang 2016, Hsu 2016]
- expressed in Escherichia coli BL21(DE3) pLysS cells; Saccharum officinarum [Kalhori 2013]
- expressed in Escherichia coli Rosetta pLysS (DE3) cells; Ligilactobacillus salivarius [Lukacik 2015]
- expressed in Escherichia coli Rosetta(DE3) cells; Escherichia coli [Klaus 2017]
- expressed in HEK-293T cells and Dictyostelium discoideum; Homo sapiens [Mesquita 2015]
- expressed in Komagataella phaffii (Pichia pastoris) GS115 cells; Chromobacterium violaceum [Henriquez 2020]
- expressed in Nicotiana tabacum cultivar Samsun; Arabidopsis thaliana [Khozaei 2015]
- expressed in Saccharomyces cerevisiae BY4741 DELTAtkl1 mutant cells; Moniliella megachiliensis [Iwata 2017]
- expression in Escherichia coli; Rattus norvegicus, Spinacia oleracea, Escherichia coli, Ligilactobacillus salivarius, Homo sapiens, Trypanosoma brucei, Mycobacterium tuberculosis [Soh 1998, Flechner 1996, Smith 2006, Horsham 2010, Meshalkina 2011, Meshalkina 2010, Mitschke 2010, Jahromi 2011, Stoffel 2011, Fullam 2012]
- expression in Escherichia coli, His-taggged protein; Escherichia coli [Matosevic 2009]
- expression in H402 yeast cells; Saccharomyces cerevisiae [Fiedler 2001]
- expression of His-tagged protein in Escherichia coli. Addition of thiamine diphosphate during expression increases the holoenzyme content from 50% to 75%; Mycobacterium tuberculosis [Shcherbakova 2022]
- His-tagged wild-type transketolase overexpressed from Escherichia coli XL10-Gold, containing plasmid pQR791 Escherichia coli; Escherichia coli [Martinez-Torres 2007]
- into plasmid pQR711 and expressed in Escherichia coli strains BL21-Gold(DE3), JM107, JM109 and XL10-Gold; Escherichia coli [Miller 2007]
- into vector pET21b, tktA overexpressed using the high-copy-number expression plasmid pSPOK in Escherichia coli SPC105; Escherichia coli [Domain 2007]
- overexpressed in Escherichia coli BL21(DE3)Rosetta cells; Plasmodium falciparum [Joshi 2008]
- overexpression in Escherichia coli; Escherichia coli [Gyamerah 1997]
- plasmid pGSJ427 carrying the gene for TKA/His6-tag expressed in Escherichia coli strain JM109; Escherichia coli [Asztalos 2007]
- tktA gene as His-tagged version complete with its own promotor overexpressed from vector pQR791 in Escherichia coli XL10-Gold; Escherichia coli [Aucamp 2008]
- tkta gene complete with its natural promoter on the pQR711 plasmid expressed in Escherichia coli TOP10 or XL10 cells. A29E mutation introduced into the pQR412 vector, in which the transketolase gene has an N-terminal His×6 tag. Both wild-type and mutant A29E overexpressed from pQR412; Escherichia coli [Hibbert 2007]
- TKTL1 cloned into vector pEGFP-C1-U6; Homo sapiens [Zhang 2008]

References:
[Racker 1961] Racker, E. Transketolase (1961), The Enzymes, 2nd Ed. (Boyer, P. D. , Lardy, H. , Myrbäck, K. , eds. ), 5, 397-406.
[Domagk 1965] Domagk, G.F.; Horecker, B.L. Fructose ane erythrose metabolism in Alcaligensis faecalis (1965), Arch. Biochem. Biophys., 109, 342-349.
[Horecker 1956] Horecker, B.L.; Smyrniotis, P.Z.; Hurwitz, J. The role of xylulose 5-phosphate in the transketolase reaction (1956), J. Biol. Chem., 223, 1009-1019.
[De La Haba 1955] De La Haba, G.; Leder, I.G.; Racker, E. Crystalline transketolase from bakers yeast: isolation and properties (1955), J. Biol. Chem., 214, 409-426.
[Klein 1977] Klein, H.; Brand, K. Purification and properties of transketolase from Candida utilis (1977), Hoppe-Seyler's Z. Physiol. Chem., 358, 1325-1337.
[Egan 1981] Egan, R.M.; Sable, H.Z. Transketolase kinetics. The slow reconstitution of the holoenzyme is due to rate-limiting dimerization of the subunits (1981), J. Biol. Chem., 256, 4877-4883.
[Demuynck 1990] Demuynck, C.; Fisson, F.; Bennani-Baiti, I.; Samaki, H.; Mani, J.C. Immunoaffinity purification of transketolases from yeast and spnich leaves (1990), Agric. Biol. Chem., 54, 3073-3078.
[Murphy 1982] Murphy, D.J.; Walker, D.A. The properties from transketolase from photosynthetic tissue (1982), Planta, 155, 316-320.
[Kochetov 1982b] Kochetov, G.A. Transketolase from yeast, rat liver, and pig liver (1982), Methods Enzymol., 90, 209-223.
[Philippov 1980] Philippov, P.P.; Shestakova, I.K.; Tikhomirova, N.K.; Kochetov, G.A. Characterization and properties of pig liver transketolase (1980), Biochim. Biophys. Acta, 613, 359-369.
[Mocali 1989] Mocali, A.; Paoletti, F. Transketolase from human leukocytes. Isolation, properties and induction of polyclonal antibodies (1989), Eur. J. Biochem., 180, 213-219.
[Warnock 1982] Warnock, L.G.; Prudhomme, C.R. The isolation and preliminary characterization of apotransketolase from human erythrocytes (1982), Biochem. Biophys. Res. Commun., 106, 719-723.
[Takeuchi 1986] Takeuchi, T.; Nishino, K.; Itokawa, Y. Purification and characterization of, and preparation of an antibody to, transketolase from human red blood cells (1986), Biochim. Biophys. Acta, 872, 24-32.
[Paoletti 1986] Paoletti, F.; Aldinucci, D. Immunoaffinity purification of rat liver transketolase: evidence for multiple forms of the enzyme (1986), Arch. Biochem. Biophys., 245, 212-219.
[Paoletti 1983] Paoletti, F. Purification and properties of transketolase from fresh rat liver (1983), Arch. Biochem. Biophys., 222, 489-496.
[Schellenberg 1982] Schellenberg, G.D.; Wilson, N.M.; Copeland, B.R.; Furlong, C.E. Transketolase from human red blood cells (1982), Methods Enzymol., 90, 223-228.
[Masri 1988] Masri, S.W.; Ali, M.; Gubler, C.J. Isolation of transketolase from rabbit liver and comparison of some of its kinetic properties with transketolase from other sources (1988), Comp. Biochem. Physiol. B, 90, 167-172.
[Heinrich 1971] Heinrich, P.C.; Wiss, O. Transketolase from human erythrocytes. Purification and properties (1971), Helv. Chim. Acta, 54, 2658-2668.
[Nilsson 1997] Nilsson, U.; Meshalkina, L.; Lindqvist, Y.; Schneider, G. Examination of substrate binding in thiamin diphosphate-dependent transketolase by protein crystallography and site-directed mutagenesis (1997), J. Biol. Chem., 272, 1864-1869.
[Wikner 1997] Wikner, C.; Nilsson, U.; Meshalkina, L.; Udekwu, C.; Lindqvist, Y.; Schneider, G. Identification of catalytically important residues in yeast transketolase (1997), Biochemistry, 36, 15643-15649.
[Soh 1998] Soh, Y.; Song, B.J.; Jeng, J.; Kallarakal, A.T. Critical role of Arg433 in rat transketolase activity as probed by site-directed mutagenesis (1998), Biochem. J., 333, 367-372.
[Kovina 2000] Kovina, M.V.; Tikhonova, O.V.; Solov'eva, O.N.; Bykova, I.A.; Ivanov, A.S.; Kochetov, G.A. Influence of transketolase substrates on its conformation (2000), Biochem. Biophys. Res. Commun., 275, 968-972.
[Fiedler 2001] Fiedler, E.; Golbik, R.; Schneider, G.; Tittmann, K.; Neef, H.; Konig, S.; Hubner, G. Examination of donor substrate conversion in yeast transketolase (2001), J. Biol. Chem., 276, 16051-16058.
[Flechner 1996] Flechner, A.; Dressen, U.; Westhoff, P.; Henze, K.; Schnarrenberger, C.; Martin, W. Molecular characterization of transketolase (EC 2.2.1.1) active in the Calvin cycle of spinach chloroplasts (1996), Plant Mol. Biol., 32, 475-484.
[Sprenger 1995] Sprenger, G.A.; Schoerken, U.; Sprenger, G.; Sahm, H. Transketolase A of Escherichia coli K12. Purification and properties of the enzyme from recombinant strains (1995), Eur. J. Biochem., 230, 525-532.
[Gyamerah 1997] Gyamerah, M.; Willetts, A.J. Kinetics of overexpressed transketolase from Escherichia coli JM 107/pQR 700 (1997), Enzyme Microb. Technol., 20, 127-134.
[Schenk 1998] Schenk, G.; Duggleby, R.G.; Nixon, P.F. Properties and functions of the thiamin diphosphate dependent enzyme transketolase (1998), Int. J. Biochem. Cell Biol., 30, 1297-1318.
[Bobst 2004] Bobst, C.E.; Tabita, F.R. The role of cysteine 160 in thiamine diphosphate binding of the Calvin-Benson-Bassham cycle transketolase of Rhodobacter sphaeroides (2004), Arch. Biochem. Biophys., 426, 43-54.
[Veitch 2004] Veitch, N.J.; Maugeri, D.A.; Cazzulo, J.J.; Lindqvist, Y.; Barrett, M.P. Transketolase from Leishmania mexicana has a dual subcellular localization (2004), Biochem. J., 382, 759-767.
[Golbik 2005] Golbik, R.; Meshalkina, L.E.; Sandalova, T.; Tittmann, K.; Fiedler, E.; Neef, H.; Konig, S.; Kluger, R.; Kochetov, G.A.; Schneider, G.; Hubner, G. Effect of coenzyme modification on the structural and catalytic properties of wild-type transketolase and of the variant E418A from Saccharomyces cerevisiae (2005), Febs J., 272, 1326-1342.
[Smith 2006] Smith, M.E.; Kaulmann, U.; Ward, J.M.; Hailes, H.C. A colorimetric assay for screening transketolase activity (2006), Bioorg. Med. Chem., 14, 7062-7065.
[Esakova 2005b] Esakova, O.A.; Meshalkina, L.E.; Kochetov, G.A. Effects of transketolase cofactors on its conformation and stability (2005), Life Sci., 78, 8-13.
[Yurshev 2007] Yurshev, V.A.; Sevostyanova, I.A.; Solovjeva, O.N.; Zabrodskaya, S.V.; Kochetov, G.A. Nonequivalence of transketolase active centers with respect to acceptor substrate binding (2007), Biochem. Biophys. Res. Commun., 361, 1044-1047.
[Asztalos 2007] Asztalos, P.; Parthier, C.; Golbik, R.; Kleinschmidt, M.; Huebner, G.; Weiss, M.S.; Friedemann, R.; Wille, G.; Tittmann, K. Strain and near attack conformers in enzymic thiamin catalysis: X-ray crystallographic snapshots of bacterial transketolase in covalent complex with donor ketoses xylulose 5-phosphate and fructose 6-phosphate, and in noncovalent complex with acceptor aldose ribose 5-phosphate (2007), Biochemistry, 46, 12037-12052.
[Aucamp 2008] Aucamp, J.P.; Martinez-Torres, R.J.; Hibbert, E.G.; Dalby, P.A. A microplate-based evaluation of complex denaturation pathways: structural stability of Escherichia coli transketolase (2008), Biotechnol. Bioeng., 99, 1303-1310.
[Miller 2007] Miller, O.J.; Hibbert, E.G.; Ingram, C.U.; Lye, G.J.; Dalby, P.A. Optimisation and evaluation of a generic microplate-based HPLC screen for transketolase activity (2007), Biotechnol. Lett., 29, 1759-1770.
[Zhang 2008] Zhang, S.; Yue, J.X.; Yang, J.H.; Cai, P.C.; Kong, W.J. Overexpression of transketolase protein TKTL1 is associated with occurrence and progression in nasopharyngeal carcinoma: a potential therapeutic target in nasopharyngeal carcinoma (2008), Cancer Biol. Ther., 7, 517-522.
[Chen 2007] Chen, B.H.; Baganz, F.; Woodley, J.M. Modelling and optimization of a transketolase-mediated carbon-carbon bond formation reaction (2007), Chem. Eng. Sci., 62, 3178-3184.
[Martinez-Torres 2007] Martinez-Torres, R.J.; Aucamp, J.P.; George, R.; Dalby, P.A. Structural stability of E. coli transketolase to urea denaturation (2007), Enzyme Microb. Technol., 41, 653-662.
[Hibbert 2007] Hibbert, E.G.; Senussi, T.; Costelloe, S.J.; Lei, W.; Smith, M.E.; Ward, J.M.; Hailes, H.C.; Dalby, P.A. Directed evolution of transketolase activity on non-phosphorylated substrates (2007), J. Biotechnol., 131, 425-432.
[Hibbert 2008] Hibbert, E.G.; Senussi, T.; Smith, M.E.; Costelloe, S.J.; Ward, J.M.; Hailes, H.C.; Dalby, P.A. Directed evolution of transketolase substrate specificity towards an aliphatic aldehyde (2008), J. Biotechnol., 134, 240-245.
[Joshi 2008] Joshi, S.; Singh, A.R.; Kumar, A.; Misra, P.C.; Siddiqi, M.I.; Saxena, J.K. Molecular cloning and characterization of Plasmodium falciparum transketolase (2008), Mol. Biochem. Parasitol., 160, 32-41.
[Domain 2007] Domain, F.; Bina, X.R.; Levy, S.B. Transketolase A, an enzyme in central metabolism, derepresses the marRAB multiple antibiotic resistance operon of Escherichia coli by interaction with MarR (2007), Mol. Microbiol., 66, 383-394.
[Harinarayanan 2008] Harinarayanan, R.; Murphy, H.; Cashel, M. Synthetic growth phenotypes of Escherichia coli lacking ppGpp and transketolase A (tktA) are due to ppGpp-mediated transcriptional regulation of tktB (2008), Mol. Microbiol., 69, 882-894.
[Sevostyanova 2008] Sevostyanova, I.A.; Yurshev, V.A.; Solovjeva, O.N.; Zabrodskaya, S.V.; Kochetov, G.A. Effect of bivalent cations on the interaction of transketolase with its donor substrate (2008), Proteins, 71, 541-545.
[Charmantray 2008] Charmantray, F.; Helaine, V.; Lasikova, A.; Legeret, B.; Hecquet, L. Chemoenzymatic synthesis of L-tyrosine derivative for a transketolase assay (2008), Tetrahedron Lett., 49, 3229-3233.
[Matosevic 2009] Matosevic, S.; Lye, G.J.; Baganz, F. Design and characterization of a prototype enzyme microreactor: Quantification of immobilized transketolase kinetics (2009), Biotechnol. Prog., 26, 118-126.
[Obiol-Pardo 2009] Obiol-Pardo, C.; Rubio-Martinez, J. Homology modeling of human transketolase: description of critical sites useful for drug design and study of the cofactor binding mode (2009), J. Mol. Graph. Model., 27, 723-734.
[Horsham 2010] Horsham, M.; Saxby, H.; Blake, J.; Isaacs, N.W.; Mitchell, T.J.; Riboldi-Tunnicliffe, A. Expression, purification, crystallization and preliminary X-ray crystallographic data from TktA, a transketolase from the lactic acid bacterium Lactobacillus salivarius (2010), Acta Crystallogr. Sect. F, 66, 899-901.
[Meshalkina 2011] Meshalkina, L.E.; Solovjeva, O.N.; Kochetov, G.A. Interaction of transketolase from human tissues with substrates (2011), Biochemistry (Moscow), 76, 1061-1064.
[Meshalkina 2010] Meshalkina, L.E.; Solovjeva, O.N.; Khodak, Y.A.; Drutsa, V.L.; Kochetov, G.A. Isolation and properties of human transketolase (2010), Biochemistry (Moscow), 75, 873-880.
[Mitschke 2010] Mitschke, L.; Parthier, C.; Schroeder-Tittmann, K.; Coy, J.; Luedtke, S.; Tittmann, K. The crystal structure of human transketolase and new insights into its mode of action (2010), J. Biol. Chem., 285, 31559-31570.
[Jahromi 2011] Jahromi, R.R.; Morris, P.; Martinez-Torres, R.J.; Dalby, P.A. Structural stability of E. coli transketolase to temperature and pH denaturation (2011), J. Biotechnol., 155, 209-216.
[Stoffel 2011] Stoffel, S.A.; Alibu, V.P.; Hubert, J.; Ebikeme, C.; Portais, J.C.; Bringaud, F.; Schweingruber, M.E.; Barrett, M.P. Transketolase in Trypanosoma brucei (2011), Mol. Biochem. Parasitol., 179, 1-7.
[Fullam 2012] Fullam, E.; Pojer, F.; Bergfors, T.; Jones, T.; Cole, S. Structure and function of the transketolase from Mycobacterium tuberculosis and comparison with the human enzyme (2012), Open Biology, 2, 110026.
[Obiol-Pardo 2012] Obiol-Pardo, C.; Alcarraz-Vizan, G.; Cascante, M.; Rubio-Martinez, J. Diphenyl urea derivatives as inhibitors of transketolase: a structure-based virtual screening (2012), PLoS ONE, 7, e32276.
[Lukacik 2015] Lukacik, P.; Lobley, C.M.; Bumann, M.; Arena de Souza, V.; Owens, R.J.; OToole, P.W.; Walsh, M.A. High-resolution structures of Lactobacillus salivarius transketolase in the presence and absence of thiamine pyrophosphate (2015), Acta Crystallogr. Sect. F, 71, 1327-1334.
[Abdoul-Zabar 2013] Abdoul-Zabar, J.; Sorel, I.; Helaine, V.; Charmantray, F.; Devamani, T.; Yi, D.; De Berardinis, V.; Louis, D.; Marliere, P.; Fessner, W.; Hecquet, L. Thermostable transketolase from Geobacillus stearothermophilus: Characterization and catalytic properties (2013), Adv. Synth. Catal., 355, 116-128.
[Abdoul Zabar 2015] Abdoul Zabar, J.; Lorilliere, M.; Yi, D.; Thangavelu, S.; Devamani, T.; Nauton, L.; Charmantray, F.; Helaine, V.; Fessner, W.; Hecquet, L. Engineering a thermostable transketolase for unnatural conversion of (2S)-hydroxyaldehydes (2015), Adv. Synth. Catal., 357, 1715-1720.
[Markert 2014] Markert, B.; Stolzenberger, J.; Brautaset, T.; Wendisch, V.F. Characterization of two transketolases encoded on the chromosome and the plasmid pBM19 of the facultative ribulose monophosphate cycle methylotroph Bacillus methanolicus (2014), BMC Microbiol., 14, 7.
[Yi 2015] Yi, D.; Saravanan, T.; Devamani, T.; Charmantray, F.; Hecquet, L.; Fessner, W.D. A thermostable transketolase evolved for aliphatic aldehyde acceptors (2015), Chem. Commun. (Camb.), 51, 480-483.
[Ali 2015] Ali, G.; Moreau, T.; Forano, C.; Mousty, C.; Prevot, V.; Charmantray, F.; Hecquet, L. Chiral polyol synthesis catalyzed by a thermostable transketolase immobilized on layered double hydroxides in ionic liquids (2015), ChemCatChem, 7, 3163-3170.
[Khozaei 2015] Khozaei, M.; Fisk, S.; Lawson, T.; Gibon, Y.; Sulpice, R.; Stitt, M.; Lefebvre, S.C.; Raines, C.A. Overexpression of plastid transketolase in tobacco results in a thiamine auxotrophic phenotype (2015), Plant Cell, 27, 432-447.
[Bi 2013] Bi, H.; Wang, M.; Dong, X.; Ai, X. Cloning and expression analysis of transketolase gene in Cucumis sativus L. (2013), Plant Physiol. Biochem., 70, 512-521.
[Kalhori 2013] Kalhori, N.; Nulit, R.; Go, R. Cloning, expression and characterization of sugarcane (Saccharum officinarum L.) transketolase (2013), Protein J., 32, 551-559.
[Iwata 2017] Iwata, H.; Kobayashi, Y.; Mizushima, D.; Watanabe, T.; Ogihara, J.; Kasumi, T. Complementary function of two transketolase isoforms from Moniliella megachiliensis in relation to stress response (2017), AMB Express, 7, 45 .
[Pasquini 2017] Pasquini, M.; Fermani, S.; Tedesco, D.; Sciabolini, C.; Crozet, P.; Naldi, M.; Henri, J.; Vothknecht, U.; Bertucci, C.; Lemaire, S.D.; Zaffagnini, M.; Francia, F. Structural basis for the magnesium-dependent activation of transketolase from Chlamydomonas reinhardtii (2017), Biochim. Biophys. Acta, 1861, 2132-2145 .
[Henriquez 2020] Henriquez, M.J.; Braun-Galleani, S.; Nesbeth, D.N. Whole cell biosynthetic activity of Komagataella phaffii (Pichia pastoris) GS115 strains engineered with transgenes encoding Chromobacterium violaceum omega-transaminase alone or combined with native transketolase (2020), Biotechnol. Prog., 36, e2893 .
[Shi 2019] Shi, J.; Wang, W.; Lin, Y.; Xu, K.; Xu, Y.; Ji, D.; Chen, C.; Xie, C. Insight into transketolase of Pyropia haitanensis under desiccation stress based on integrative analysis of omics and transformation (2019), BMC Plant Biol., 19, 475 .
[Baierl 2018] Baierl, A.; Theorell, A.; Mackfeld, U.; Marquardt, P.; Hoffmann, F.; Moers, S.; Noeh, K.; Buchholz, P.; Pleiss, J.; Pohl, M. Towards a mechanistic understanding of factors controlling the stereoselectivity of transketolase (2018), ChemCatChem, 10, 2601-2611 .
[Klaus 2017] Klaus, A.; Pfirrmann, T.; Glomb, M.A. Transketolase A from E. coli significantly suppresses protein glycation by glycolaldehyde and glyoxal in vitro (2017), J. Agric. Food Chem., 65, 8196-8202 .
[Zhang 2016] Zhang, Q.; Linnemann, T.V.; Schreiber, L.; Bartels, D. The role of transketolase and octulose in the resurrection plant Craterostigma plantagineum (2016), J. Exp. Bot., 67, 3551-3559 .
[Mesquita 2015] Mesquita, A.; Tabara, L.C.; Martinez-Costa, O.; Santos-Rodrigo, N.; Vincent, O.; Escalante, R. Dissecting the function of Atg1 complex in Dictyostelium autophagy reveals a connection with the pentose phosphate pathway enzyme transketolase (2015), Open Biology, 5, 150088 .
[Hsu 2016] Hsu, L.J.; Hsu, N.S.; Wang, Y.L.; Wu, C.J.; Li, T.L. Structural and biochemical interrogation on transketolase from Pichia stipitis for new functionality (2016), Protein Eng. Des. Sel., 29, 513-522 .
[Affaticati 2016] Affaticati, P.E.; Dai, S.B.; Payongsri, P.; Hailes, H.C.; Tittmann, K.; Dalby, P.A. Structural analysis of an evolved transketolase reveals divergent binding modes (2016), Sci. Rep., 6, 35716 .
[Zhao 2018] Zhao, B.; Huo, J.; Liu, N.; Zhang, J.; Dong, J. Transketolase is identified as a target of herbicidal substance alpha-terthienyl by proteomics (2018), Toxins, 10, 41 .
[Shcherbakova 2022] Shcherbakova, T.A.; Baldin, S.M.; Shumkov, M.S.; Gushchina, I.V.; Nilov, D.K.; Svedas, V.K. Isolation and biochemical characterization of recombinant transketolase from Mycobacterium tuberculosis (2022), Acta naturae, 14, 93-97.